# Thenyldiamine H1-Antihistamine Action (SMP0062624, PW063579)

Organism: Homo sapiens
Category: Metabolite Pathway / Drug Action

## Description
Thenyldiamine is an ethylenediamine H1-antihistamine. H1-antihistamines interfere with the agonist action of histamine at the H1 receptor and are administered to attenuate inflammatory process in order to treat conditions such as allergic rhinitis, allergic conjunctivitis, and urticaria. Reducing the activity of the NF-κB immune response transcription factor through the phospholipase C and the phosphatidylinositol (PIP2) signalling pathways also decreases antigen presentation and the expression of pro-inflammatory cytokines, cell adhesion molecules, and chemotactic factors. Furthermore, lowering calcium ion concentration leads to increased mast cell stability which reduces further histamine release. First-generation antihistamines readily cross the blood-brain barrier and cause sedation and other adverse central nervous system (CNS) effects (e.g. nervousness and insomnia). Second-generation antihistamines are more selective for H1-receptors of the peripheral nervous system (PNS) and do not cross the blood-brain barrier. Consequently, these newer drugs elicit fewer adverse drug reactions.

## Proteins
Gβ (GNB1, P62873); Protein kinase C beta type (PRKCB, P05771); Inositol 1,4,5-trisphosphate receptor type 1 (ITPR1, Q14643); Guanine nucleotide-binding protein G(q) subunit alpha (GNAQ, P50148); 1-phosphatidylinositol 4,5-bisphosphate phosphodiesterase beta-1 (PLCB1, Q9NQ66); Gγ (GNG2, P59768); Nuclear factor NF-kappa-B p105 subunit (NFKB1, P19838); Histamine H1 receptor (HRH1, P35367)

## Metabolites
1,2-diacyl-sn-glycerol; Calcium; Guanosine diphosphate; Guanosine triphosphate; Histamine; Inositol 1,4,5-trisphosphate; Thenyldiamine; Water; phosphatidylinositol 4,5-bisphosphate

## Reactions
1. Transport: Calcium [Endoplasmic Reticulum] => Calcium [Cytoplasm]; transporter: Inositol 1,4,5-trisphosphate receptor type 1 (ITPR1)
2. Histamine H1 receptor (Homo sapiens)_Gαq (Homo sapiens)_Guanosine diphosphate_Gβγ (Homo sapiens) (HRH1, GNAQ, GNB1, GNG2) => Histamine_Histamine H1 receptor (Homo sapiens) (HRH1) + Guanosine triphosphate_Gαq (Homo sapiens) (GNAQ) + Gβγ (GNB1, GNG2); in Cell Membrane
3. Water + phosphatidylinositol 4,5-bisphosphate => 1,2-diacyl-sn-glycerol + Inositol 1,4,5-trisphosphate; enzyme: 1-phosphatidylinositol 4,5-bisphosphate phosphodiesterase beta-1 (PLCB1); in Cell Membrane

## Regulation
[Guanosine triphosphate:Gαq] activates (+) Phospholipase C, beta 1
Histamine activates (+) [Histamine H1 receptor:Gαq:Guanosine diphosphate:Gβγ]
1,2-Diacyl-sn-glycerol activates (+) protein kinase C beta
Inositol 1,4,5-trisphosphate activates (+) Inositol 1,4,5-trisphosphate receptor type 1 (ITPR1)
protein kinase C beta activates (+) Nuclear factor NF-kappa-B p105 subunit (NFKB1)
Calcium activates (+) protein kinase C beta
Thenyldiamine inhibits (-) [Histamine:Histamine H1 receptor]

## Linked pathways
Mast Cells Release Histamine via Histamine

## References
PMID 22035879, PMID 7913608, PMID 2174351, PMID 7680815, PMID 11118617, PMID 10760467, PMID 9628581, PMID 27108799, PMID 3095147, PMID 16710414, PMID 10833460, PMID 17974005